EC 1.6.2.4: NADPH-hemoprotein reductase (BRENDA) (part 7 of 12)

Protein in Gossypium hirsutum: cv. Ogosta [Brankova 2007]; studied in [Jensen 2010]; CPR1 (C0LLU4), CPR2 (C0LLU5) (CPR1 (C0LLU4): cultivars CCRI1 2 and CCRI20; CPR2 (C0LLU5): cultivars CCRI1 2 and CCRI20) [Yang 2010]
Natural substrates and products in Gossypium hirsutum: 2 ferricytochrome c + NADPH -> 2 ferrocytochrome c + NADP+ + H+ [Jensen 2010]; 2 ferricytochrome P450 + NADPH -> 2 ferrocytochrome P450 + NADP+ + H+ [Jensen 2010]
Substrates and products in Gossypium hirsutum: 2 ferricyanide + NADPH -> 2 ferrocyanide + NADP+ + H+ [Yang 2010]; 2 ferricytochrome c + NADPH -> 2 ferrocytochrome c + NADP+ + H+ [Yang 2010]; 2 ferricytochrome P450 + NADPH -> 2 ferrocytochrome P450 + NADP+ + H+ [Yang 2010]; no activity with NADH [Yang 2010]; NADPH + H+ + dichlorophenolindophenol -> NADP+ + reduced dichlorophenolindophenol [Yang 2010]
Cofactors in Gossypium hirsutum: FAD [Jensen 2010]; FMN [Jensen 2010]; NADPH [Jensen 2010, Yang 2010]; FAD (one mol isozyme CPR1 contains 0.87 mol of FAD) [Yang 2010]; FAD (one mole isozyme CPR2 contains 0.91 mol of FAD) [Yang 2010]; FMN (one mol isozyme CPR1 contains 0.83 mol of FMN) [Yang 2010]; FMN (one mole isozyme CPR2 contains 0.86 mol of FMN) [Yang 2010]
Metals and ions in Gossypium hirsutum: K+ (isozyme CPR1 increases to about 2old in the presence of 0.1 M KCl, then decreases at higher concentrations of KCl) [Yang 2010]; K+ (isozyme CPR2 increases to about 2old in the presence of 0.1 M KCl, then decreases at higher concentrations of KCl) [Yang 2010]
Inhibitors (-) in Gossypium hirsutum: diphenyleneiodonium (about 60% inhibition at 0.02 mM and more than 90% inhibition at 0.06 mM; about 60% inhibition at 0.02 mM and more than 90% inhibition at 0.06 mM) [Yang 2010]
KM in Gossypium hirsutum: 0.0012 mM for ferricytochrome c (isozyme CPR1, at 25°C, pH 7.4) [Yang 2010]; 0.0016 mM for ferricytochrome c (isozyme CPR1, at 25°C, pH 7.4) [Yang 2010]; 0.0046 mM for NADPH (isozyme CPR1, at 25°C, pH 7.4) [Yang 2010]; 0.0056 mM for NADPH (isozyme CPR1, at 25°C, pH 7.4) [Yang 2010]
kcat in Gossypium hirsutum: 3.86 s-1 for NADPH (isozyme CPR1, at 25°C, pH 7.4) [Yang 2010]; 3.97 s-1 for ferricytochrome c (isozyme CPR1, at 25°C, pH 7.4) [Yang 2010]; 10.1 s-1 for ferricytochrome c (isozyme CPR1, at 25°C, pH 7.4) [Yang 2010]; 10.2 s-1 for NADPH (isozyme CPR1, at 25°C, pH 7.4) [Yang 2010]
kcat/KM in Gossypium hirsutum: 838 mM-1 s-1 for NADPH (isozyme CPR1, at 25°C, pH 7.4) [Yang 2010]; 1825 mM-1 s-1 for NADPH (isozyme CPR1, at 25°C, pH 7.4) [Yang 2010]; 3321 mM-1 s-1 for ferricytochrome c (isozyme CPR1, at 25°C, pH 7.4) [Yang 2010]; 6305 mM-1 s-1 for ferricytochrome c (isozyme CPR1, at 25°C, pH 7.4) [Yang 2010]
Specific activity in Gossypium hirsutum: 2.15 µmol/min/mg (isozyme CPR2, using ferricyanide as cosubstrate, at 25°C, pH 7.4) [Yang 2010]; 3.17 µmol/min/mg (isozyme CPR2, using ferricytochrome c as cosubstrate, at 25°C, pH 7.4) [Yang 2010]; 3.3 µmol/min/mg (isozyme CPR2, for NADPH with cytochrome c as cosubstrate, at 25°C, pH 7.4) [Yang 2010]; 3.47 µmol/min/mg (isozyme CPR1, using ferricyanide as cosubstrate, at 25°C, pH 7.4) [Yang 2010]; 4.69 µmol/min/mg (isozyme CPR1, using ferricytochrome c as cosubstrate, at 25°C, pH 7.4) [Yang 2010]; 4.78 µmol/min/mg (isozyme CPR1, for NADPH with cytochrome c as cosubstrate, at 25°C, pH 7.4) [Yang 2010]; 9.32 µmol/min/mg (isozyme CPR1, using dichlorophenolindophenol as cosubstrate, at 25°C, pH 7.4) [Yang 2010]; 9.84 µmol/min/mg (isozyme CPR2, using dichlorophenolindophenol as cosubstrate, at 25°C, pH 7.4) [Yang 2010]
Function in Gossypium hirsutum: physiological function (the recombinant enzymes supports the activity of CYP73A25, a cinnamate 4-hydroxylase of cotton) [Yang 2010]
Expression in Gossypium hirsutum: up-regulated (expression of isozyme CPR2, but not CPR1, is inducible by mechanical wounding and elicitation. Isozyme CPR1 is expressed at a relatively constant level throughout the developmental stages investigated (0-40 days post anthesis), with a slight up-regulation at 15 days post anthesis) [Yang 2010]; up-regulated (isozyme CPR2 shows a dramatic increase of transcript abundance around 15-20 days post anthesis) [Yang 2010]
Localisation in Gossypium hirsutum: microsome [Brankova 2007]; endoplasmic reticulum [Jensen 2010]; membrane (CPR is membrane-bound) [Jensen 2010]
Source tissue in Gossypium hirsutum: leaf (NaCl application results in a significant increase in the activity) [Brankova 2007]; flower [Jensen 2010]; leaf [Jensen 2010]; root [Jensen 2010]; stem [Jensen 2010]
Molecular weight in Gossypium hirsutum: 77140 Da (isozyme CPR1, calculated from amino acid sequence) [Yang 2010]; 78590 Da (isozyme CPR2, calculated from amino acid sequence) [Yang 2010]
Cloning in Gossypium hirsutum: expressed in Escherichia coli BL21(DE3) cells [Yang 2010]
Purification in Gossypium hirsutum: Ni-NTA resin column chromatography [Yang 2010]
Names used in Gossypium hirsutum: NADPH:cytochrome P450 reductase [Brankova 2007]; CPR [Jensen 2010]; NADPH-cytochrome P450 oxidoreductase [Jensen 2010]; CPR1 (isozyme) [Yang 2010]; CPR2 (isozyme) [Yang 2010]; cytochrome P450 reductase [Yang 2010]; NADPH: cytochrome P450 reductase [Yang 2010]

Protein in Trypanosoma cruzi: studied in [Kuwahara 1985]; Q003G7, Q003G8, Q0MRD4 [Portal 2008]
Substrates and products in Trypanosoma cruzi: 2 ferricytochrome c + NADPH -> 2 ferrocytochrome c + NADP+ + H+ (additional electron acceptor: ferricyanide) [Kuwahara 1985]; 2 ferricytochrome c + NADPH -> 2 ferrocytochrome c + NADP+ + H+ (additional electron acceptor: menadione) [Kuwahara 1985]; 2 ferricytochrome c + NADPH -> 2 ferrocytochrome c + NADP+ + H+ (additional electron acceptor: 2,6-dichlorophenolindophenol) [Kuwahara 1985]; ferricyanide + NADPH + H+ <=> ferrocyanide + NADP+ [Kuwahara 1985]; ferricytochrome c + NADPH + H+ <=> ferrocytochrome c + NADP+ [Kuwahara 1985]; NADPH + H+ + menadione <=> NADP+ + menadiol [Kuwahara 1985]; NADPH + H+ oxidized 2,6-dichlorophenolindophenol <=> ferrocytochrome c + reduced 2,6-dichlorophenolindophenol [Kuwahara 1985]; 2 ferricytochrome c + NADPH -> 2 ferrocytochrome c + NADP+ + H+ [Portal 2008]; menadione or adrenaline are not reduced [Portal 2008]; menadione or adrenaline ate not reduced [Portal 2008]; NADPH + H+ + oxidized 2,6-dichlorophenolindophenol -> NADP+ + reduced 2,6-dichlorophenolindophenol [Portal 2008]
Cofactors in Trypanosoma cruzi: FAD (1 mol per subunit) [Kuwahara 1985]; NADPH [Kuwahara 1985, Portal 2008]; FAD [Portal 2008]; ferricytochrome c [Portal 2008]; FMN [Portal 2008]
Activators (+) in Trypanosoma cruzi: Phenobarbital (stimulation) [Kuwahara 1985]
Inhibitors (-) in Trypanosoma cruzi: diphenyleneiodonium (0.03 mM, 62% inhibition; 0.03 mM, 64% inhibition; 0.03 mM, 76% inhibition) [Portal 2008]
KM in Trypanosoma cruzi: 0.00303 mM for NADPH [Kuwahara 1985]; 0.06289 mM for ferricytochrome c [Kuwahara 1985]; 0.00577 mM for NADPH (pH 7.7, 30°C) [Portal 2008]; 0.0098 mM for ferricytochrome c (pH 7.7, 30°C) [Portal 2008]; 0.017 mM for ferricytochrome c (pH 7.7, 30°C) [Portal 2008]; 0.018 mM for ferricytochrome c (pH 7.7, 30°C) [Portal 2008]; 0.0511 mM for NADPH (pH 7.7, 30°C) [Portal 2008]; 0.05488 mM for NADPH (pH 7.7, 30°C) [Portal 2008]
kcat in Trypanosoma cruzi: 1.45 s-1 for menadione [Kuwahara 1985]; 7.63 s-1 for oxidized 2,6-dichlorophenolindophenol [Kuwahara 1985]; 15 s-1 for ferricytochrome c [Kuwahara 1985]; 64.5 s-1 for ferricyanide [Kuwahara 1985]
Specific activity in Trypanosoma cruzi: 0.05 µmol/min/mg (cholate and Lubrol Px) [Kuwahara 1985]; 0.059 µmol/min/mg (no detergent) [Kuwahara 1985]
Localisation in Trypanosoma cruzi: cytosol [Kuwahara 1985]
Source tissue in Trypanosoma cruzi: epimastigote [Kuwahara 1985, Portal 2008]; amastigote [Portal 2008]; epimastigote (overexpression of TcCPR-B in Trypanosoma cruzi epimastigotes increases its resistance to the typical chemotherapeutic agents Nifurtimox and Benznidazole) [Portal 2008]; presence in every Trypanosoma cruzi developmental stage [Portal 2008]; trypomastigote [Portal 2008]; trypomastigote (strongly expressed) [Portal 2008]
Subunits in Trypanosoma cruzi: dimer (2 * 52000, SDS-PAGE) [Kuwahara 1985]; x * 68600, calculated from sequence [Portal 2008]; x * 71300, calculated from sequence [Portal 2008]; x * 78400, calculated from sequence [Portal 2008]
Molecular weight in Trypanosoma cruzi: 52000 Da (2 * 52000, SDS-PAGE) [Kuwahara 1985]; 100000 Da (gel filtration) [Kuwahara 1985]; 68600 Da (x * 68600, calculated from sequence) [Portal 2008]; 71300 Da (x * 71300, calculated from sequence) [Portal 2008]; 78400 Da (x * 78400, calculated from sequence) [Portal 2008]
Thermal stability in Trypanosoma cruzi: -90 °C (inactivation) [Kuwahara 1985]; 2-4 °C (1 day, inactivation) [Kuwahara 1985]; 20 °C (1 day, from 5% to 10% loss of activity) [Kuwahara 1985]
Storage in Trypanosoma cruzi: -90°C or -20°C, 5-10% loss of activity, reactivation by FAD, 24 h [Kuwahara 1985]
Cloning in Trypanosoma cruzi: expression in Escherichia coli [Portal 2008]
Purification in Trypanosoma cruzi: DEAE-cellulose and 2',5'-ADP-agarose column chromatography [Kuwahara 1985]
Names used in Trypanosoma cruzi: CPR [Portal 2008]; NADPH-cytochrome P450 reductase [Portal 2008]; TcCPR-A [Portal 2008]; TcCPR-B [Portal 2008]; TcCPR-C [Portal 2008]

Protein in Mus musculus: NMRI/Kisslegg strain [Mull 1975, Mull 1977]; normal mouse and NADPH-cytochrome P450 deletion mutant [Gu 2005]; studied in [Li 2007, Fang 2008, Mutch 2007, Stiborova 2008, Schmidt 2009, Gray 2010, Polusani 2011, DAgostino 2012, Tsai 2015]; a transgenic mouse model, with the NADPH-P450 reductase (Cpr) gene deleted in a lung-specific and doxycycline-inducible fashion (lung-Cpr-null) [Weng 2007]
Natural substrates and products in Mus musculus: component of the microsomal electron transport system [Mull 1975]; 2 ferricytochrome P450 + NADPH -> 2 ferrocytochrome P450 + NADP+ + H+ (involved in drug metabolism, NADPH-cytochrome P450 deletion mouse is resistant to acetaminophen concentrations at doses toxic for normal mice) [Gu 2005]; CPR, the obligate electron donor for microsomal P450 enzymes, is essential for the bioactivation of many procarcinogens [Weng 2007]; additional information; comment, then products: deletion of the NADPH-cytochrome P450 reductase gene in cardiomyocytes does not protect mice against doxorubicin-mediated acute cardiac toxicity (not stated) [Fang 2008]; major effect of POR is on ellipticine detoxication (formation of 9-hydroxyellipticine by microsomal CYPs), and less on its oxidative activation to 12-hydroxy and 13-hydroxyellipticine [Stiborova 2008]
Substrates and products in Mus musculus: 2 ferricytochrome c + NADPH -> 2 ferrocytochrome c + NADP+ + H+ [Mull 1975, Mull 1977, Gu 2005, Gray 2010]; deletion of the NADPH-cytochrome P450 reductase gene in cardiomyocytes does not protect mice against doxorubicin-mediated acute cardiac toxicity; products: (not stated) [Fang 2008]; NADPH + H+ + oxidized 2,6-dichlorophenolindophenol -> NADP+ + reduced 2,6-dichlorophenolindophenol [Gray 2010]; NADPH + H+ + oxidized menadione -> NADP+ + reduced menadione [Gray 2010]; NADPH + H+ + ferricytochrome c -> NADP+ + ferrocytochrome c [Tsai 2015]
Cofactors in Mus musculus: FAD (together with FMN) [Gu 2005]; FMN (together with FAD) [Gu 2005]; NADPH [Gu 2005, Gray 2010]; FAD [Gray 2010, Tsai 2015]; FMN [Gray 2010, Tsai 2015]
Activators (+) in Mus musculus: in contrast to the inhibitory effects of 2-chloroethyl ethyl sulfide on redox cycling b cytochrome P450 reductase, spontaneous hydrogen peroxide production by the enzyme is stimulated by 2-chloroethyl ethyl sulfide. This response is concentration-dependent in the range of 0.1-10 mM, reaching a maximum at 0.3 mM [Gray 2010]
Inhibitors (-) in Mus musculus: 2-chloroethyl ethyl sulfide (potent inhibitor) [Gray 2010]
IC50 in Mus musculus: 1.9 mM for 2-chloroethyl ethyl sulfide (using ferricytochrome c as cosubstrate, in 10 mM phosphate buffer (pH 7.4), at 37°C) [Gray 2010]; 3.3 mM for 2-chloroethyl ethyl sulfide (using oxidized 2,6-dichlorophenolindophenol as cosubstrate, in 10 mM phosphate buffer (pH 7.4), at 37°C) [Gray 2010]
Specific activity in Mus musculus: 0.0133 µmol/min/mg (fraction precipitated with 40-50% ammonium sulfate, 3-methylcholantrene treated-animals) [Mull 1975]; 0.04 µmol/min/mg (microsomes, 3-methylcholantrene treated-animals) [Mull 1977]; 0.048 µmol/min/mg (microsomes, control animals) [Mull 1977]; 0.105 µmol/min/mg (microsomes, phenobarbital-treated animals) [Mull 1977]; 0.124-0.138 µmol/min/mg (fraction precipitated with 40-50% ammonium sulfate, 3-methylcholantrene-treated animals) [Mull 1977]; 0.144 µmol/min/mg (fraction precipitated with 40-50% ammonium sulfate, control animals) [Mull 1977]; 0.258-0.276 µmol/min/mg (fraction precipitated with 40-50% ammonium sulfate, phenobarbital-treated animals) [Mull 1977]
Function in Mus musculus: physiological function (regulation of gap junction function by CYPOR, Cx43 may play an important role(s) in CYPOR-mediated bone defects) [Polusani 2011]; physiological function (NADPH-cytochrome P450 reductase is essential for the functioning of microsomal cytochrome P450 monooxygenases and heme oxygenases. Potential biological functions of cytochrome P450 reductase-dependent enzymes in small intestine in expression of major histocompatibility complex class II genes) [DAgostino 2012]; metabolism (the enzyme enhances H-rev107-mediated amino acid release) [Tsai 2015]
Localisation in Mus musculus: microsome [Mull 1975, Mull 1977, Gu 2005, Stiborova 2008, Schmidt 2009, DAgostino 2012]; endoplasmic reticulum [Tsai 2015]
Source tissue in Mus musculus: liver [Mull 1975, Gu 2005, Stiborova 2008]; liver (phenobarbital-treated animals) [Mull 1977]; liver (3-methylcholantrene-treated animals) [Mull 1977]; liver (hepatic cytochrome P450 reductase-null mice reveal a second microsomal reductase for squalene monooxygenase) [Li 2007]; lung (the numbers of 4-(methylnitrosamino)-1-(3-pyridyl)-1-butanone-induced lung tumors are reduced in the lung-Cpr-null mice but are increased in the liver-Cpr-null mice, relative to wild-type control mice) [Weng 2007]; cardiomyocyte deletion of the NADPH-cytochrome P450 reductase gene in cardiomyocytes does not protect mice against doxorubicin-mediated acute cardiac toxicity [Fang 2008]; liver (liver POR plays an important role regulating gene expression and lipid metabolism locally. The hepatic deficiency of this enzyme reverberates throughout the biological system and produces a coordinated response to the low levels of circulating cholesterol and bile) [Mutch 2007]; limb bud [Schmidt 2009]; MLE-15 cell (type II lung epithelial cell) [Gray 2010]; osteoblast (primary from mouse calvariae) [Polusani 2011]; enterocyte [DAgostino 2012]; small intestine [DAgostino 2012]
Variants in Mus musculus: knock-down CYPOR in multiple osteoblast cell lines using RNAi technology decreasing the expression of Connexin 43, known to play a critical role in bone formation, modeling, and remodeling. Knock-down of CYPOR also decreases Gap Junction Intercellular Communication (GJIC) and hemichannel activity [Polusani 2011]; comparison of enzyme gene expression in enterocytes isolated from the small intestine of intestinal epithelium-specific Por knock-out mice, i.e. IE-Cpr-null mice, and that observed in wild-type littermates, overview. Cholesterol biosynthetic activity is greatly reduced in the enterocytes of the IE-Cpr-null mice, as evidenced by the accumulation of the lanosterol metabolite, 24-dihydrolanosterol. Levels of the cholesterol precursor farnesyl diphosphate and its derivative geranylgeranyl pyrophosphate are also increased in the enterocytes of the IE-Cpr-null mice. Expression of STAT1 (signal transducer and activator of transcription 1), a downstream target of geranylgeranyl pyrophosphate signaling, is enhanced [DAgostino 2012]
Subunits in Mus musculus: x * 62000 [Mull 1975]; x * 70000, SDS-PAGE [Tsai 2015]
Molecular weight in Mus musculus: 62000 Da (x * 62000) [Mull 1975]
Cloning in Mus musculus: expressed in HeLa cells [Tsai 2015]
Names used in Mus musculus: NADPH-cytochrome P450 reductase [Gu 2005, Fang 2008, DAgostino 2012]; NADPH-ferrihemoprotein reductase [Gu 2005]; NADPH:ferrihemoprotein oxidoreductase [Gu 2005, Tsai 2015]; cytochrome P450 oxidoreductase [Mutch 2007, Schmidt 2009, Polusani 2011]; POR [Mutch 2007, DAgostino 2012, Tsai 2015]; cytochrome P450 reductase [Gray 2010, DAgostino 2012, Tsai 2015]; NADPH cytochrome P450 reductase [Gray 2010]; CYPOR [Polusani 2011]

Protein in Candida tropicalis: grown on alkanes or glycerol [Bertrand 1980, Bertrand 1979a, Bertrand 1979b]
Natural substrates and products in Candida tropicalis: NADPH + ferricytochrome P450 -> ferrocytochrome P450 + NADP+ (part of the microsomal electron-transport chains and responsible for the transfer of reducing equivalents between NADPH or NADH and cytochrome P-450) [Bertrand 1980]; NADPH + ferricytochrome P450 -> ferrocytochrome P450 + NADP+ (component of the hydroxylation of lauric acid) [Bertrand 1979a]; monooxygenase system only present in cells grown on alkanes [Bertrand 1979b]; monooxygenase system composed of cytochrome P-450, NADPH-cytochrome c reductase, phospholipids [Bertrand 1979b]; NADPH + ferricytochrome P450 -> ferrocytochrome P450 + NADP+ (during hydroxylation of alkanes) [Bertrand 1979b]
Substrates and products in Candida tropicalis: 2 ferricytochrome c + NADPH -> 2 ferrocytochrome c + NADP+ + H+ (additional electron acceptor: ferricyanide) [Bertrand 1980, Bertrand 1979b]; 2 ferricytochrome c + NADPH -> 2 ferrocytochrome c + NADP+ + H+ (additional electron acceptor: neotetrazolium chloride) [Bertrand 1980, Bertrand 1979b]; 2 ferricytochrome c + NADPH -> 2 ferrocytochrome c + NADP+ + H+ (additional electron acceptor: menadione) [Bertrand 1980, Bertrand 1979b]; 2 ferricytochrome c + NADPH -> 2 ferrocytochrome c + NADP+ + H+ (additional electron acceptor: cytochrome P450) [Bertrand 1980, Bertrand 1979a]; 2 ferricytochrome c + NADPH -> 2 ferrocytochrome c + NADP+ + H+ (additional electron acceptor: 2,6-dichlorophenolindophenol) [Bertrand 1980, Bertrand 1979b]; ferricytochrome c + NADPH + H+ <=> ferrocytochrome c + NADP+ [Bertrand 1979b]; NADPH + H+ oxidized 2,6-dichlorophenolindophenol <=> ferrocytochrome c + reduced 2,6-dichlorophenolindophenol [Bertrand 1979b]
Cofactors in Candida tropicalis: FAD (tightly bound) [Bertrand 1980]; FAD (ratio FAD : FMN 1 : 1) [Bertrand 1980, Bertrand 1979b]; FMN (tightly bound) [Bertrand 1980]; FMN (1 mol per mol of enzyme) [Bertrand 1980]; FMN (ratio FAD : FMN 1 : 1) [Bertrand 1980, Bertrand 1979b]; NADPH [Bertrand 1980, Bertrand 1979b]
Inhibitors (-) in Candida tropicalis: HgCl2 [Bertrand 1980]; p-chloromercuribenzoate [Bertrand 1980]; HgCl2 (cells grown on alkane or glycerol, presence of NADPH provides protection against inhibition) [Bertrand 1979b]; increasing ionic strength, grown on alkane or glycerol [Bertrand 1979b]; NADP+ [Bertrand 1979b]; p-chloromercuribenzoate (cells grown on alkane or glycerol, presence of NADPH provides protection against inhibition) [Bertrand 1979b]
KM in Candida tropicalis: 0.0043 mM for ferricytochrome c (grown on glycerol) [Bertrand 1979b]; 0.00455 mM for ferricytochrome c (grown on alkanes) [Bertrand 1979b]; 0.029 mM for NADPH (grown on alkanes) [Bertrand 1979b]; 0.033 mM for NADPH (grown on glycerol) [Bertrand 1979b]; 0.055 mM for oxidized 2,6-dichlorophenolindophenol (grown on glycerol) [Bertrand 1979b]; 0.077 mM for oxidized 2,6-dichlorophenolindophenol (grown on alkanes) [Bertrand 1979b]
kcat in Candida tropicalis: 102 s-1 for ferricytochrome c (grown on alkanes) [Bertrand 1979b]
Specific activity in Candida tropicalis: 19 µmol/min/mg (electron acceptor: neotetrazolium chloride) [Bertrand 1980]; 26 µmol/min/mg (electron acceptor: ferricyanide) [Bertrand 1980]; 28 µmol/min/mg (electron acceptor: menadione) [Bertrand 1980]; 42 µmol/min/mg (electron acceptor: dichlorophenolindophenol) [Bertrand 1980]; 56 µmol/min/mg [Bertrand 1980]; 0.1-0.3 µmol/min/mg (grown on glycerol, microsomal fraction) [Bertrand 1979b]; 0.75-1.1 µmol/min/mg (grown on alkane, microsomal fraction) [Bertrand 1979b]; 12.5 µmol/min/mg (grown on alkane, electron acceptor: neotetrazolium chloride, purified enzyme) [Bertrand 1979b]; 18.5 µmol/min/mg (grown on alkane, electron acceptor: ferricyanide, purified enzyme) [Bertrand 1979b]; 29 µmol/min/mg (grown on alkane, electron acceptor: menadione, purified enzyme) [Bertrand 1979b]; 50 µmol/min/mg (grown on alkane, electron acceptor: dichlorophenolindophenol, purified enzyme) [Bertrand 1979b]; 70 µmol/min/mg (grown on alkane, electron acceptor: cytochrome c, purified enzyme) [Bertrand 1979b]
Subunits in Candida tropicalis: x * 76000, SDS-PAGE [Bertrand 1980]; differences in subunit weight partially due to method of solubilization [Bertrand 1980]; monomer (1 * 67000, SDS-PAGE, trypsin- or lipase-solubilized) [Bertrand 1979b]
Molecular weight in Candida tropicalis: differences in MW partially due to method of solubilization [Bertrand 1980]; 76000 Da (x * 76000, SDS-PAGE) [Bertrand 1980]; 65000-68000 Da (gel filtration, sedimentation equilibrium centrifugation) [Bertrand 1979b]; 67000 Da (1 * 67000, SDS-PAGE, trypsin- or lipase-solubilized) [Bertrand 1979b]
pH optimum in Candida tropicalis: 7.8 [Bertrand 1980]; 7.8-8 (grown on alkane or glycerol) [Bertrand 1979b]
pH range in Candida tropicalis: 7-8.5 (less than 50% of maximal activity above and below, grown on alkane or glycerol) [Bertrand 1979b]
Stability in Candida tropicalis: FAD, FMN necessary for stabilization during purification [Bertrand 1980]
Storage in Candida tropicalis: -70°C, 0.15 mM potassium phosphate buffer, pH 7, 1 mM mercaptoethanol, 1 mM EDTA, 1 micromol FMN, 1 micromol FAD, 0.3% Mulgofen BC-720, 30% glycerol, several months [Bertrand 1980]
Purification in Candida tropicalis: column chromatography on phenyl-sepharose CL-4B, DEAE cellulose, hydroxylapatite and Sephadex G-150 [Bertrand 1980]; solubilization with sodium cholate followed by column chromatography on phenyl-Sepharose CL-4B and DEAE-cellulose [Bertrand 1979a]; DEAE-cellulose and Sephadex G-100 column chromatography [Bertrand 1979b]

Protein in Anopheles minimus: studied in [Sarapusit 2008, Sarapusit 2010]; A4ZIT2 [Kaewpa 2007]
Natural substrates and products in Anopheles minimus: 2 ferricytochrome P450 + NADPH -> 2 ferrocytochrome P450 + NADP+ + H+ [Sarapusit 2010]
Substrates and products in Anopheles minimus: 2 ferricyanide + NADPH -> 2 ferrocyanide + NADP+ + H+ [Sarapusit 2008]; 2 ferricytochrome c + NADH -> 2 ferrocytochrome c + NAD+ + H+ [Sarapusit 2008]; 2 ferricytochrome c + NADPH -> 2 ferrocytochrome c + NADP+ + H+ [Sarapusit 2008, Kaewpa 2007, Sarapusit 2010]; ferricytochrome c + NADPH + H+ <=> ferrocytochrome c + NADP+ [Sarapusit 2008]; 2 ferricytochrome c + NADH -> 2 ferrocytochrome c + NAD+ + H+ (lower binding affinity for NADH compared to NADPH) [Sarapusit 2010]
Cofactors in Anopheles minimus: FAD (wild-type enzyme contains 1.05 FAD) [Sarapusit 2008]; FMN (wild-type enzyme contains 0.92 FMN) [Sarapusit 2008]; NADH [Sarapusit 2008]; NADPH [Sarapusit 2008, Sarapusit 2010]; FAD [Kaewpa 2007]; FMN [Kaewpa 2007]; FAD (the enzyme contains 0.22 mol of FAD per mol of protein, when supplemented with exogenous flavin cofactors, the activity of purified CYPOR-mediated cytochrome c reduction is increased) [Sarapusit 2010]; FMN (the enzyme contains 0.11 mol of FMN per mol of protein, when supplemented with exogenous flavin cofactors, the activity of purified CYPOR-mediated cytochrome c reduction is increased) [Sarapusit 2010]
Inhibitors (-) in Anopheles minimus: 2'-AMP (dead-end inhibitor) [Sarapusit 2008]; NADP+ (product inhibitor) [Sarapusit 2008]; NADP+ (competitive inhibition) [Sarapusit 2010]
Ki in Anopheles minimus: 0.0322 mM for NADP+ (pH 7.7, 25°C, NADPH-cytochrome c oxidoreductase lacking the first 55 amino acid residues (DELTA55AnCY)) [Sarapusit 2008]; 0.0459 mM for NADP+ (pH 7.7, 25°C, triple mutant L86F/L219F/P456A of NADPH-cytochrome c oxidoreductase lacking the first 55 amino acid residues (DELTA55AnCY)) [Sarapusit 2008]; 0.0711 mM for 2'-AMP (pH 7.7, 25°C, NADPH-cytochrome c oxidoreductase lacking the first 55 amino acid residues (DELTA55AnCY)) [Sarapusit 2008]; 0.1319 mM for 2'-AMP (pH 7.7, 25°C, triple mutant L86F/L219F/P456A of NADPH-cytochrome c oxidoreductase lacking the first 55 amino acid residues (DELTA55AnCY)) [Sarapusit 2008]; 0.0115 mM for NADP+ (wild type enzyme, pH not specified in the publication, at 25°C) [Sarapusit 2010]
KM in Anopheles minimus: 0.0084 mM for NADH (pH 7.7, 25°C, NADPH-cytochrome c oxidoreductase lacking the first 55 amino acid residues (DELTA55AnCY)) [Sarapusit 2008]; 0.0108 mM for NADH (pH 7.7, 25°C, triple mutant L86F/L219F/P456A of NADPH-cytochrome c oxidoreductase lacking the first 55 amino acid residues (DELTA55AnCY)) [Sarapusit 2008]; 0.0192 mM for NADPH (pH 7.7, 25°C, NADPH-cytochrome c oxidoreductase lacking the first 55 amino acid residues (DELTA55AnCY)) [Sarapusit 2008]; 0.0372 mM for ferricytochrome c (pH 7.7, 25°C, NADPH-cytochrome c oxidoreductase lacking the first 55 amino acid residues (DELTA55AnCY)) [Sarapusit 2008]; 0.0425 mM for NADPH (pH 7.7, 25°C, triple mutant L86F/L219F/P456A of NADPH-cytochrome c oxidoreductase lacking the first 55 amino acid residues (DELTA55AnCY)) [Sarapusit 2008]; 0.0924 mM for ferricytochrome c (pH 7.7, 25°C, triple mutant L86F/L219F/P456A of NADPH-cytochrome c oxidoreductase lacking the first 55 amino acid residues (DELTA55AnCY)) [Sarapusit 2008]; 0.0116 mM for NADPH (mutant enzyme L86F/L219F, pH not specified in the publication, at 25°C) [Sarapusit 2010]; 0.0125 mM for NADPH (wild type enzyme, pH not specified in the publication, at 25°C) [Sarapusit 2010]; 0.019 mM for ferricytochrome c (wild type enzyme, pH not specified in the publication, at 25°C) [Sarapusit 2010]; 0.0239 mM for ferricytochrome c (mutant enzyme L86F/L219F, pH not specified in the publication, at 25°C) [Sarapusit 2010]; 4 mM for NADH (wild type enzyme, pH not specified in the publication, at 25°C) [Sarapusit 2010]; 4.3 mM for NADH (mutant enzyme L86F/L219F, pH not specified in the publication, at 25°C) [Sarapusit 2010]
Localisation in Anopheles minimus: membrane [Sarapusit 2010]
Variants in Anopheles minimus: L219F (mutant enzyme contains 0.83 FMN and 0.5 FAD compared to 0.53 FMN and 1.05 FAD for wild-type enzyme) [Sarapusit 2008]; L86F (mutant enzyme contains 0.83 FMN and 0.5 FAD compared to 0.92 FMN and 1.05 FAD for wild-type enzyme) [Sarapusit 2008]; L86F/L219F/P456A (increased stability with significant reduction in aggregation compared to the wild-type enzyme. The triple mutant is purified in high yield with stoichiometries of 0.97 FMN and 0.55 FAD (compared to 0.92 FMN and 1.05 FAD for wild-type enzyme). Deficiency in FAD content is overcome by addition of exogenous FAD to the enzyme. Both wild-type and the triple mutant follow a two-site ping-pong mechanism with similar kinetic constants) [Sarapusit 2008]; P456A (mutant enzyme contains 0.28 FMN and 0.5 FAD compared to 0.5 FMN and 1.05 FAD for wild-type enzyme) [Sarapusit 2008]; L219F (the mutant upon reconstitution with the Anopheles minimus cytochrome P450 CYP6AA3 and a NADPH-regenerating system, increases CYP6AA3-mediated deltamethrin degradation compared to the wild type enzyme) [Sarapusit 2010]; L86F (the mutant upon reconstitution with the Anopheles minimus cytochrome P450 CYP6AA3 and a NADPH-regenerating system, increases CYP6AA3-mediated deltamethrin degradation compared to the wild type enzyme) [Sarapusit 2010]; L86F/L219F (the mutant upon reconstitution with the Anopheles minimus cytochrome P450 CYP6AA3 and a NADPH-regenerating system, increases CYP6AA3-mediated deltamethrin degradation compared to the wild type enzyme) [Sarapusit 2010]; DELTA55AnCYPOR has an approximately 0.5fold increased FAD content compared to the wild type enzyme [Sarapusit 2010]
Subunits in Anopheles minimus: x * 77300, calculated from sequence [Kaewpa 2007]
Molecular weight in Anopheles minimus: 73000 Da (NADPH-cytochrome c oxidoreductase lacking the first 55 amino acid residues (DELTA55AnCY), gel filtration) [Sarapusit 2008]; 77300 Da (x * 77300, calculated from sequence) [Kaewpa 2007]; 83000 Da (His-tagged enzyme, SDS-PAGE) [Sarapusit 2010]
Cloning in Anopheles minimus: NADPH-cytochrome c oxidoreductase lacking the first 55 amino acid residues (DELTA55AnCY) is expressed in Escherichia coli loses FMN, leading to an unstable protein and subsequent aggregation. The triple mutant L86F/L219F/P456FDELTA55AnCY exhibits increased stability with significant reduction in aggregation compared to the wild-type enzyme [Sarapusit 2008]; the complete CPR cDNA is expressed as 6*His-tagged fusion protein in both membrane and cytosolic fractions in Escherichia coli. Both fractions contain NADPH-cytochrome c reducing activity. The membrane-bound form containing N-terminal membrane anchor is subjected to purification [Kaewpa 2007]; expressed in Escherichia coli XL-1 Blue cells [Sarapusit 2010]
Purification in Anopheles minimus: recombinant NADPH-cytochrome c oxidoreductase lacking the first 55 amino acid residues (DELTA55AnCY) and recombinant mutant enzyme L86F/L219F/P456ADELTA55AnCY [Sarapusit 2008]; recombinant enzyme, membrane-bound [Kaewpa 2007]; Ni-NTA column chromatography and Superdex G25 gel filtration, the purified enzyme readily loses its flavin cofactors [Sarapusit 2010]
Application in Anopheles minimus: medicine (triple mutant L86F/L219F/P456A or a double mutant L86F/L219F enzyme will serve as a good model of mosquito CYPOR in future structural studies and in the development of new antimalarial agents) [Sarapusit 2008]
Names used in Anopheles minimus: CYPOR [Sarapusit 2008, Sarapusit 2010]; NADPH-cytochrome P450 oxidoreductase [Sarapusit 2008, Sarapusit 2010]; NADPH-cytochrome P450 reductase [Kaewpa 2007]

References:
[Kuwahara 1985] Kuwahara, T.; White, R.A.; Agosin, M. A cytosolic FAD-containing enzyme catalyzing cytochrome c reduction in Trypanosoma cruzi. I. Purification and some properties (1985), Arch. Biochem. Biophys., 239, 18-28.
[Bertrand 1980] Bertrand, J.C.; Gilewicz, M.; Bazin, H.; Azoulay, E. Purified detergent-solubilized NADPH-cytochrome c (P-450) reductase from Candida tropicalis grown on alkanes (1980), Biochem. Biophys. Res. Commun., 94, 889-893.
[Bertrand 1979a] Bertrand, J.C.; Gilewicz, M.; Bazin, H.; Zacek, M.; Azoulay, E. Partial purification of cytochrome P-450 of Candida tropicalis and reconstitution of hydroxylase activity (1979), FEBS Lett., 105, 143-146.
[Bertrand 1979b] Bertrand, J.C.; Bazin, H.; Zacek, M.; Gilewicz, M.; Azoulay, E. NADPH-cytochrome c reductase of Candida tropicalis grown on alkane (1979), Eur. J. Biochem., 93, 237-243.
[Mull 1975] Mull, R.H.; Voigt, T.; Flemming, K. Characterization of microsomal electron transport components from control, phenobarbital, and 3-methylcholantrene treated mice: I. Distribution of electron transport components in ammonium sulfate fractions from mouse liver microsomes (1975), Biochem. Biophys. Res. Commun., 64, 1098-1106.
[Mull 1977] Mull, R.H.; Schgaguler, M.; Mönig, H.; Voigt, T.; Flemming, K. Characterization of microsomal electron transport components from control, phenobarbital- and 3-methylcholantrene-treated mice, III. Improved resolution and quantitation of major components in ammonium sulfate fractions from total liver microsomes (1977), Biochim. Biophys. Acta, 462, 671-688.
[Gu 2005] Gu, J.; Cui, H.; Behr, M.; Zhang, L.; Zhang, Q.Y.; Yang, W.; Hinson, J.A.; Ding, X. In vivo mechanisms of tissue-selective drug toxicity: effects of liver-specific knockout of the NADPH-cytochrome P450 reductase gene on acetaminophen toxicity in kidney, lung, and nasal mucosa (2005), Mol. Pharmacol., 67, 623-630.
[Li 2007] Li, L.; Porter, T.D. Hepatic cytochrome P450 reductase-null mice reveal a second microsomal reductase for squalene monooxygenase (2007), Arch. Biochem. Biophys., 461, 76-84.
[Sarapusit 2008] Sarapusit, S.; Xia, C.; Misra, I.; Rongnoparut, P.; Kim, J.J. NADPH-cytochrome P450 oxidoreductase from the mosquito Anopheles minimus: kinetic studies and the influence of Leu86 and Leu219 on cofactor binding and protein stability (2008), Arch. Biochem. Biophys., 477, 53-59.
[Weng 2007] Weng, Y.; Fang, C.; Turesky, R.J.; Behr, M.; Kaminsky, L.S.; Ding, X. Determination of the role of target tissue metabolism in lung carcinogenesis using conditional cytochrome P450 reductase-null mice (2007), Cancer Res., 67, 7825-7832.
[Fang 2008] Fang, C.; Gu, J.; Xie, F.; Behr, M.; Yang, W.; Abel, E.D.; Ding, X. Deletion of the NADPH-cytochrome P450 reductase gene in cardiomyocytes does not protect mice against doxorubicin-mediated acute cardiac toxicity (2008), Drug Metab. Dispos., 36, 1722-1728.
[Kaewpa 2007] Kaewpa, D.; Boonsuepsakul, S.; Rongnoparut, P. Functional expression of mosquito NADPH-cytochrome P450 reductase in Escherichia coli (2007), J. Econ. Entomol., 100, 946-953.
[Mutch 2007] Mutch, D.M.; Klocke, B.; Morrison, P.; Murray, C.A.; Henderson, C.J.; Seifert, M.; Williamson, G. The disruption of hepatic cytochrome P450 reductase alters mouse lipid metabolism (2007), J. Proteome Res., 6, 3976-3984.
[Portal 2008] Portal, P.; Villamil, S.F.; Alonso, G.D.; De Vas, M.G.; Flawia, M.M.; Torres, H.N.; Paveto, C. Multiple NADPH-cytochrome P450 reductases from Trypanosoma cruzi suggested role on drug resistance (2008), Mol. Biochem. Parasitol., 160, 42-51.
[Brankova 2007] Brankova, L.; Ivanov, S.; Alexieva, V. The induction of microsomal NADPH:cytochrome P450 and NADH:cytochrome b5 reductases by long-term salt treatment of cotton (Gossypium hirsutum L.) and bean (Phaseolus vulgaris L.) plants (2007), Plant Physiol. Biochem., 45, 691-695.
[Stiborova 2008] Stiborova, M.; Arlt, V.M.; Henderson, C.J.; Wolf, C.R.; Kotrbova, V.; Moserova, M.; Hudecek, J.; Phillips, D.H.; Frei, E. Role of hepatic cytochromes P450 in bioactivation of the anticancer drug ellipticine: studies with the hepatic NADPH:cytochrome P450 reductase null mouse (2008), Toxicol. Appl. Pharmacol., 226, 318-327.
[Schmidt 2009] Schmidt, K.; Hughes, C.; Chudek, J.A.; Goodyear, S.R.; Aspden, R.M.; Talbot, R.; Gundersen, T.E.; Blomhoff, R.; Henderson, C.; Wolf, C.R.; Tickle, C. Cholesterol metabolism: the main pathway acting downstream of cytochrome P450 oxidoreductase in skeletal development of the limb (2009), Mol. Cell. Biol., 29, 2716-2729.
[Sarapusit 2010] Sarapusit, S.; Pethuan, S.; Rongnoparut, P. Mosquito NADPH-cytochrome P450 oxidoreductase: kinetics and role of phenylalanine amino acid substitutions at leu86 and leu219 in CYP6AA3-mediated deltamethrin metabolism (2010), Arch. Insect Biochem. Physiol., 73, 232-244.
[Jensen 2010] Jensen, K.; Moller, B.L. Plant NADPH-cytochrome P450 oxidoreductases (2010), Phytochemistry, 71, 132-141.
[Yang 2010] Yang, C.Q.; Lu, S.; Mao, Y.B.; Wang, L.J.; Chen, X.Y. Characterization of two NADPH: cytochrome P450 reductases from cotton (Gossypium hirsutum) (2010), Phytochemistry, 71, 27-35.
[Gray 2010] Gray, J.P.; Mishin, V.; Heck, D.E.; Laskin, D.L.; Laskin, J.D. Inhibition of NADPH cytochrome P450 reductase by the model sulfur mustard vesicant 2-chloroethyl ethyl sulfide is associated with increased production of reactive oxygen species (2010), Toxicol. Appl. Pharmacol., 247, 76-82.
[Polusani 2011] Polusani, S.R.; Kar, R.; Riquelme, M.A.; Masters, B.S.; Panda, S.P. Regulation of gap junction function and Connexin 43 expression by cytochrome P450 oxidoreductase (CYPOR) (2011), Biochem. Biophys. Res. Commun., 411, 490-495.
[DAgostino 2012] DAgostino, J.; Ding, X.; Zhang, P.; Jia, K.; Fang, C.; Zhu, Y.; Spink, D.C.; Zhang, Q.Y. Potential biological functions of cytochrome P450 reductase-dependent enzymes in small intestine: novel link to expression of major histocompatibility complex class II genes (2012), J. Biol. Chem., 287, 17777-17788.
[Tsai 2015] Tsai, F.M.; Chen, M.L.; Wang, L.K.; Lee, M.C. H-rev107 regulates cytochrome P450 reductase activity and increases lipid accumulation (2015), PLoS ONE, 10, e0138586 .